Transferred to 4.2.2.20 and 4.2.2.21
EC 4.2.2.4
Class: Lyases > Carbon-oxygen lyases > Acting on polysaccharides

Comment
Transferred entry: chondroitin ABC lyase. Now known to comprise two enzymes: EC 4.2.2.20, chondroitin-sulfate-ABC endolyase and EC 4.2.2.21, chondroitin-sulfate-ABC exolyase

History
EC 4.2.2.4 created 1972 (EC 4.2.99.6 created 1965, part incorporated 1976), deleted 2006
